Reaction catalysed:
- Specificity close to that of papain

Swiss-Prot proteins (2 in 2 organisms):
- Actinidia chinensis var. chinensis (Chinese soft-hair kiwi): ACT1A (P00785)
- Actinidia deliciosa (Kiwi): A5HII1

This is EC 3.4.22.14, actinidain.
Other names: Actinidia anionic protease; actinidin
Class: Hydrolases (EC 3.-.-.-) > Acting on peptide bonds (peptidases) (EC 3.4.-.-) > Cysteine endopeptidases (EC 3.4.22.-)
Comments:
- From the kiwi fruit or Chinese gooseberry (Actinidia chinensis).
- Belongs to peptidase family C1.
